Organism: Bos taurus
Type: enzyme
General function: Involved in calcium ion binding

Associated metabolites
Calcium

Protein: NKD1 protein (gene NKD1, UniProt A7Z042, BMDBP02752)